Organism: Homo sapiens
Source: UniProt family, family

Members (16):
SLC32A1, SLC36A1, SLC36A2, SLC36A3, SLC36A4, SLC38A1, SLC38A10, SLC38A11, SLC38A2, SLC38A3, SLC38A4, SLC38A5, SLC38A6, SLC38A7, SLC38A8, SLC38A9

Category: Amino acid/polyamine transporter 2